Possible Drosophila melanogaster genes, matched automatically to the figure's text: grim, hid, Drice, Dcp-1

Caption: The apoptosis pathway in Drosophila. In living cells, the Caspase-9-like initiator caspase Dronc is inhibited by Drosophila inhibitor of apoptosis protein 1 (Diap1). Apoptosis is induced by activation of the IAP-antagonists Reaper, Hid, and Grim that induce ubiquitylation and degradation of Diap1. Dronc is released from Diap1 inhibition and forms the apoptosome holoenzyme together with the adaptor protein Ark. Dronc is activated in this complex, thereby proteolytically activating effector caspases DrICE and Dcp-1 causing apoptosis. The Baculovirus caspase inhibitor P35 acts specifically on DrICE and Dcp-1.
Paper: The Role of Apoptosis-Induced Proliferation for Regeneration and Cancer. Hyung Don Ryoo, et al. Cold Spring Harb Perspect Biol. 2012 Aug;4(8):a008797. PMC3405855, F1
Pathway figure: Apoptosis pathway in Drosophila
